Organism: Homo sapiens
Source: CORUM
Cell line: Prostate cancer cells
Purification: coimmunoprecipitation; gst pull down; chromatin immunoprecipitation assay
Reference: PMID 21885566

Subunits (3):
- AR (androgen receptor): Androgen receptor
- CTNNB1 (catenin beta 1): Catenin beta-1
- CTNNBIP1 (catenin beta interacting protein 1): Beta-catenin-interacting protein 1

Complex: AR-CTNNB1-CTNNBIP1 complex
Formation of the AR-CTNNB1-CTNNBIP1 complex is enhanced by the androgen receptor lingand DHT.
Synonyms: ICAT-AR-beta-catenin complex
Functions: regulation of Wnt signaling pathway; regulation of DNA-binding transcription factor activity
Disease: CTNNBIP1 (ICAT) enhances the growth of prostate cancer cells.
Drugs: Using luciferase reporter gene experiments in LNCaP cells, it was shown that (the non-FDA approved drug) dihydrotestosterone (DHT) increases the activity of the AR-CTNNB1-CTNNBIP1 complex (PMID: 21885566).
